Thiamine Monophosphate
Homo sapiens, Comparative Toxicogenomics Database, MeSH D013833

Effects on cell and tissue processes:
- [Ribavirin affects thiazole metabolic process] which results in decreased abundance of Thiamine Monophosphate, in Lung, Cell Line, Tumor (PMID 36529159)
